One subsystem of OptFlux repository model iJK849, a genome-scale metabolic model of an organism that the file does not name: 1 reaction.

1. carbamoyl-phosphate synthase (ammonia)
   2 ATP C10H12N5O13P3 + Ammonia + CO2 + H2O + 3 H+ -> 2 ADP C10H12N5O10P2 + 2 Phosphate + carbmylp  (mitochondrion)

Subsystem: nitrogen metabolism, alanine and proline, urea cycle